A drug group

Class:
Metabolizing enzyme substrate
DG02918  CYP2C8 substrate

The drug group described above: Amodiaquine
KEGG drug group DG01017

Members:
D02922  Amodiaquine (USP/INN)
D02466  Amodiaquine hydrochloride (USP)

Comment:
ATC code: P01BA06
